Reaction catalysed:
- UDP-N,N'-diacetylbacillosamine + H2O = 2,4-diacetamido-2,4,6-trideoxy-alpha-D-mannopyranose + UDP + H(+)
Rhea reactions: UDP-N,N'-diacetylbacillosamine + H2O = 2,4-diacetamido-2,4,6-trideoxy-alpha-D-mannopyranose + UDP + H(+) (RHEA:34491); GDP-N,N'-diacetylbacillosamine + H2O = 2,4-diacetamido-2,4,6-trideoxy-alpha-D-mannopyranose + GDP + H(+) (RHEA:46316)

Swiss-Prot proteins (2 in 2 organisms):
- Campylobacter jejuni subsp. jejuni serotype O:2 (strain ATCC 700819 / NCTC 11168): legG (Q0P8T0)
- Legionella pneumophila subsp. pneumophila (strain Philadelphia 1 / ATCC 33152 / DSM 7513): lpg0753 (Q5ZXH8)

This is EC 3.2.1.184, UDP-N,N'-diacetylbacillosamine 2-epimerase (hydrolyzing).
Other names: UDP-Bac2Ac4Ac 2-epimerase
Class: Hydrolases (EC 3.-.-.-) > Glycosylases (EC 3.2.-.-) > Glycosidases, i.e. enzymes hydrolyzing O- and S-glycosyl compounds (EC 3.2.1.-)
Comments:
- Involved in biosynthesis of legionaminic acid, a nonulosonate derivative that is incorporated by some bacteria into assorted virulence-associated cell surface glycoconjugates.
- The initial product formed by the enzyme from Legionella pneumophila, which incorporates legionaminic acid into the O-antigen moiety of its lipopolysaccharide, is 2,4-diacetamido-2,4,6-trideoxy-alpha-D-mannopyranose, which rapidly mutarotates to a mixture of anomers.
- The enzyme from Campylobacter jejuni, which incorporates legionaminic acid into flagellin, prefers GDP-N,N'-diacetylbacillosamine.
